Ubiquitin-conjugating enzyme E2 G2 (gene UBE2G2, UniProt Q17QG5, BMDBP00981)

Organism: Bos taurus
Type: enzyme
EC: 2.3.2.23
General function: Involved in ATP binding
Specific function: Accepts ubiquitin from the E1 complex and catalyzes its covalent attachment to other proteins. In vitro catalyzes 'Lys-48'-linked polyubiquitination. Involved in endoplasmic reticulum-associated degradation (ERAD).

Pathways:
Protein modification; Protein ubiquitination

Associated metabolites:
L-Lysine